# Styrene-cis-2,3-dihydrodiol
KEGG compound C07084
Also called: cis-3-Ethenylcyclohexa-3,5-diene-1,2-diol

## Properties
- Formula: C8H10O2
- Exact mass: 138.0681
- Mol weight: 138.16

## Reactions
- Styrene-cis-2,3-dihydrodiol + NAD+ <=> 3-Vinylcatechol + NADH + H+ (R05354, EC 1.3.1.19)
- Styrene + Oxygen + NADH + H+ <=> Styrene-cis-2,3-dihydrodiol + NAD+ (R05417, EC 1.14.12.-)

## Pathways
- Styrene degradation (map00643)
- Metabolic pathways (map01100)
- Microbial metabolism in diverse environments (map01120)
- Degradation of aromatic compounds (map01220)

## Cross-references
- PubChem: 9295
- ChEBI: 28980 51007
- J-GLOBAL: J2.764.885A
